Relations of Homo sapiens dehydroascorbate (bicyclic form) in HumanCyc, through Pathway Commons
The pairs below are inferred automatically from reactions and complexes. Any citations are for those, not for the pair itself.

dehydroascorbate (bicyclic form) is produced from dehydroascorbide(1-).
dehydroascorbate (bicyclic form) is used to produce 2,3-diketogulonate.